Prenoxdiazine (INN)
KEGG drug D07392
Also called: Libexin (TN)

## Properties
Formula: C23H27N3O
Exact mass: 361.2154
Mol weight: 361.48

## Efficacy
Antitussive

## Classification
Anatomical Therapeutic Chemical (ATC) classification > R RESPIRATORY SYSTEM > R05 COUGH AND COLD PREPARATIONS > R05D COUGH SUPPRESSANTS, EXCL. COMBINATIONS WITH EXPECTORANTS > R05DB Other cough suppressants > R05DB18 Prenoxdiazine

## Comment
ATC code: R05DB18
Chemical structure group: DG01090

## Cross-references
CAS: 47543-65-7
PubChem: 51091728
LigandBox: D07392
